MNXR119363: syn-stemod-13(17)-19-ol monooxygenase

Reaction: 9beta-stemod-13(17)-en-19-al + an oxidized flavin + 2 H2O = 9beta-stemod-13(17)-en-19-ol + a reduced flavin + O2
Not balanced or not checked.
Compounds:
- 9beta-stemod-13(17)-en-19-al (MNXM147891; metacycM:CPD-16680), C20H30O, charge 0, SMILES C=C1CC[C@@]23C[C@@H]1C[C@@H]2CC[C@H]1[C@@](C)(C=O)CCC[C@@]13C
- an oxidized flavin (MNXM729100; chebi:60531), C12H8N4O2*, charge -1, SMILES [*]N1C2=CC(C)=C(C)C=C2N=C2C(=O)[N-]C(=O)N=C21
- H2O (WATER; mnx:WATER), H2O, charge 0, SMILES [H]O[H]
- 9beta-stemod-13(17)-en-19-ol (MNXM147892; metacycM:CPD-16679), C20H32O, charge 0, SMILES C=C1CC[C@@]23C[C@@H]1C[C@@H]2CC[C@H]1[C@@](C)(CO)CCC[C@@]13C
- a reduced flavin (MNXM728238; chebi:62787), C12H11N4O2*, charge 0, SMILES [*]N1C2=CC(C)=C(C)C=C2NC2=C1NC(=O)NC2=O
- O2 (MNXM735438; chebi:15379), O2, charge 0, SMILES O=O

The same reaction in each source database:
- MetaCyc RXN-15439 (syn-stemod-13(17)-19-ol monooxygenase): 9beta-stemod-13(17)-en-19-ol + a reduced [NADPH-hemoprotein reductase] + dioxygen => 9beta-stemod-13(17)-en-19-al + an oxidized [NADPH-hemoprotein reductase] + 2 H2O
